Pathway: L-arginine degradation via AST pathway
Organism: Burkholderia pseudomallei (strain 1106a)

Class: Amino-acid degradation

Sub-pathway: L-glutamate and succinate from L-arginine
Step 2 of 5: N-succinylarginine dihydrolase, gene astB (BURPS1106A_2781), UniProt A3NXG1, EC 3.5.3.23
  N(2)-succinyl-L-arginine + 2 H2O + 2 H(+) = N(2)-succinyl-L-ornithine + 2 NH4(+) + CO2 [RHEA:19533]
  Function: Catalyzes the hydrolysis of N(2)-succinylarginine into N(2)-succinylornithine, ammonia and CO(2).
  Evidence for the pathway: by sequence model
Step 4 of 5: N-succinylglutamate 5-semialdehyde dehydrogenase, gene astD (BURPS1106A_2782), UniProt A3NXG2, EC 1.2.1.71
  N-succinyl-L-glutamate 5-semialdehyde + NAD(+) + H2O = N-succinyl-L-glutamate + NADH + 2 H(+) [RHEA:10812]
  Evidence for the pathway: by sequence model
